SynGO synapse annotation of Clta
GO-CAM causal activity model. Organism: Rattus norvegicus.
Rationale: "Several lines of evidence argue that the transient fluorescence increase of EGFP-LCa1 (clathrin light chain a, gene: CLTA) observed in synaptic boutons during stimulation reflects formation and disassembly of coated pits and is a direct measure of clathrin-mediated endocytosis in hippocampal synapses. First, EGFP-LCa1 inserts into structurally and functionally active coated pits in HEK cells (Fig. 1A,B). Second, reversible transient increases of fluorescence intensity are only observed during stimulation and are restricted to synaptic boutons. Adjacent axonal segments displayed small temporary decreases instead, such that the integrated fluorescence intensity along the axon remained nearly unchanged (Figs. 3D, 4A,B). Third, by estimating the local diffusion constant (between 0.13 and 0.44 μm2/sec) (Fig. 6D), we could show that this diffusional redistribution is sufficiently fast to be not rate-limiting, because most of the exchange occurs over a small distance (~1 μm), and the axon volume is large compared with the volume of the boutons. Fourth, if the signal was caused by a transient volume change, the same results should be obtained with overexpression of EGFP alone. Fifth, simulations based on a minimal model of LCa1 reaction and diffusion very faithfully predict the fluorescence changes observed in boutons and axons (Fig. 5B,C). We conclude that we were able to measure clathrin-mediated endocytosis in CNS synapses in real time.". Experimental description: M&M: "Hippocampal neurons from regions CA1-CA3 of 1- to 3-d-old Wistar rats were cultured according to previous protocols" "Rat clathrin light chain (LCa1) was amplified by PCR from hippocampal cDNA"
Gene products: Clta

Annotated activities:
1. activity of Clta [cell-based assay, confocal microscopy, genetically encoded fluorescent electrophysiology assay, over expression analysis, pharmacological assay: PMID 14985443]
   part of: synaptic vesicle endocytosis [PMID 14985443]